Organism: Homo sapiens
Source: PhosphoSitePlus regulatory sites

Modified sites with a known effect (1):
- Y156 phosphorylation: QLLLREHyQKKFKNS | domain Glyco_hydro_79n | function: enzymatic activity, induced | note: regulates neuritogenesis | PMID 21831044

Protein: HPSE (heparanase)
Protein type: EC 3.2.1.166; Extracellular matrix; Glycan Metabolism - glycosaminoglycan degradation; Hydrolase; Secreted; Secreted, signal peptide
UniProt: Q9Y251
